ONECUT1 (one cut homeobox 1)
Signalling relations curated in SPIKE. Organism: Homo sapiens.

Upstream: FOXM1 regulates (effect not stated) ONECUT1 by transcription regulation [Tan 2006, PMID 16618419]
Interacts with: FOXA2 [PMID 12509444]; FOXM1 [PMID 16618419]; FOXA1 [PMID 12509444]